POP1 (SGD:S000005165)
Organism: Saccharomyces cerevisiae S288C
Type: Gene Ontology causal activity model

Annotated activities:
- POP1 has RNA binding; input NME1 [direct assay: PMID 26135751]
- POP1 has RNA binding [direct assay: PMID 23700311]
- POP1 has RNA binding; input RPR1 [direct assay: PMID 26135751]
- POP1 acts in rRNA processing [mutant phenotype: PMID 7926742]
- POP1 acts in nuclear-transcribed mRNA catabolic process, RNase MRP-dependent (input CLB2) [direct assay: PMID 14729943]
- POP1 acts in tRNA processing [mutant phenotype: PMID 7926742]
- POP1 acts in intronic box C/D snoRNA processing [direct assay: PMID 18713869]
Other statements:
- POP1 (contributes to ribonuclease MRP activity) [mutant phenotype: PMID 16618965]
- POP1 (contributes to ribonuclease P activity) [mutant phenotype: PMID 16618965]
- POP1 (part of nucleolar ribonuclease P complex) [direct assay: PMID 9620854]
- POP1 (part of ribonuclease MRP complex) [physical interaction: PMID 17881380]
- POP1 (part of telomerase holoenzyme complex) [direct assay: PMID 27156450]